N-(6-fluoro-1H-indazol-5-yl)-6-methyl-2-oxo-4-[4-(trifluoromethyl)phenyl]-3,4-dihydro-1H-pyridine-5-carboxamide
Type: chemical
Organism: Homo sapiens
Identifier: CHEBI:91332

Targets:
- N-(6-fluoro-1H-indazol-5-yl)-6-methyl-2-oxo-4-[4-(trifluoromethyl)phenyl]-3,4-dihydro-1H-pyridine-5-carboxamide (chemical) down-regulates the activity of ROCK1 by chemical inhibition. PMID 19740074
- N-(6-fluoro-1H-indazol-5-yl)-6-methyl-2-oxo-4-[4-(trifluoromethyl)phenyl]-3,4-dihydro-1H-pyridine-5-carboxamide (chemical) down-regulates the activity of ROCK2 by chemical inhibition. PMID 19740074